Reaction: Extracellular lipopolysaccharide group O:38 with a short O antigen polysaccharide + undecaprenyl diphosphate = Periplasmic O antigen group O:38 polysaccharide with a short chain length (15 repeat units) + Core oligosaccharide lipid A
Not balanced or not checked.
Compounds:
- Extracellular lipopolysaccharide group O:38 with a short O antigen polysaccharide (MNXM1092115; biggM:LPS38_ST)
- undecaprenyl diphosphate (MNXM1364680; chebi:53042), C55H92O7P2, charge 0, SMILES CC(C)=CCCC(C)=CCCC(C)=CCCC(C)=CCCC(C)=CCCC(C)=CCCC(C)=CCCC(C)=CCCC(C)=CCCC(C)=CCCC(C)=CCOP(=O)(O)OP(=O)(O)O
- Periplasmic O antigen group O:38 polysaccharide with a short chain length (15 repeat units) (MNXM1092323; biggM:OA38_ST)
- Core oligosaccharide lipid A (MNXM47647; biggM:colipa), C176H307N2O100P4, charge -7, SMILES CCCCCCCCCCCCCC(=O)OC(CCCCCCCCCCC)CC(=O)OC1C(NC(=O)CC(CCCCCCCCCCC)OC(=O)CCCCCCCCCCC)C(OCC2OC(OP(=O)([O-])O)C(NC(=O)CC(O)CCCCCCCCCCC)C(OC(=O)CC(O)CCCCCCCCCCC)C2O)OC(COC2(C(=O)[O-])CC(OC3(C(=O)[O-])CC(OC4(C(=O)[O-])CC(O)C(O)C(C(O)CO)O4)C(OC4OC(C)C(O)C(O)C4O)C(C(O)CO)O3)C(OC3OC(C(O)CO)C(OP(=O)([O-])O)C(OC4OC(C(O)COC5OC(C(O)CO)C(O)C(O)C5O)C(OP(=O)([O-])O)C(OC5OC(COC6OC(CO)C(O)C(O)C6O)C(O)C(OC6OC(CO)C(O)C(O)C6OC6OC(COC7OC(C(O)CO)C(O)C(O)C7O)C(O)C(O)C6O)C5O)C4O)C3O)C(C(O)CO)O2)C1OP(=O)([O-])O

The same reaction in each source database:
- BiGG: H+ + Undecaprenyl diphosphate + Extracellular lipopolysaccharide group O:38 with a short O antigen polysaccharide = Core oligosaccharide lipid A + Periplasmic O antigen group O:38 polysaccharide with a short chain length (15 repeat units)

Names: Short O-antigen polysaccharide consisting of 15 repeat units group O:38 to lipopolysaccharide ligase

Source identifiers: BiGG OA38LST
MetaNetX MNXR159913
